Regulon: BirA regulon
Species: Erwinia amylovora ATCC 49946
Database: RegPrecise 3
Biological process: Biotin biosynthesis
Effector: Biotin
Regulator family: BirA
Regulator locus tag: EAM_0219
Regulog: BirA - Enterobacteriales
Regulator type: Transcription factor
Regulation mode: repressor
Size: 5 genes in 2 operons
Method: comparative genomics reconstruction; positions are relative to the first gene's start codon

Regulated operons:
Operon bioA
  Site: TTGTAAACT-(15)-GGTTTACAA at -41 (score 9)
  bioA (EAM_1209): Adenosylmethionine-8-amino-7-oxononanoate aminotransferase (EC 2.6.1.62)
Operon bioB-bioF-bioC-bioD
  Site: TTGTAAACC-(15)-AGTTTACAA at -80 (score 9)
  bioB (EAM_1210): Biotin synthase (EC 2.8.1.6)
  bioF (EAM_1211): 8-amino-7-oxononanoate synthase (EC 2.3.1.47)
  bioC (EAM_1212): Biotin synthesis protein bioC
  bioD (EAM_1213): Dethiobiotin synthetase (EC 6.3.3.3)
